A KEGG reference pathway (all organisms)

## Reaction sequence 1
1. Nicotine => (S)-6-Hydroxynicotine. Reaction R02860: Nicotine + Acceptor + H2O <=> (S)-6-Hydroxynicotine + Reduced acceptor [EC 1.5.99.4]. Catalysed by nicotine dehydrogenase subunit A (ndhA, K19818); nicotine dehydrogenase subunit B (ndhB, K19819); nicotine dehydrogenase subunit C (ndhC, K19820).
2. (S)-6-Hydroxynicotine => 5-(6-Hydroxypyridin-3-yl)-1-methyl-3,4-dihydro-2H-pyrrol-1-ium. Reaction R13642: (S)-6-Hydroxynicotine + Oxygen <=> 5-(6-Hydroxypyridin-3-yl)-1-methyl-3,4-dihydro-2H-pyrrol-1-ium + Hydrogen peroxide. Catalysed by (S)-6-hydroxynicotine oxidase (nctB, 6-hlno, K19826).
3. New starting compound: (R)-Nicotine => (R)-6-Hydroxynicotine. Reaction R07946: (R)-Nicotine + Acceptor + H2O <=> (R)-6-Hydroxynicotine + Reduced acceptor [EC 1.5.99.4]. Catalysed by nicotine dehydrogenase subunit A (ndhA, K19818); nicotine dehydrogenase subunit B (ndhB, K19819); nicotine dehydrogenase subunit C (ndhC, K19820).
4. (R)-6-Hydroxynicotine => 5-(6-Hydroxypyridin-3-yl)-1-methyl-3,4-dihydro-2H-pyrrol-1-ium. Reaction R13644: (R)-6-Hydroxynicotine + Oxygen <=> 5-(6-Hydroxypyridin-3-yl)-1-methyl-3,4-dihydro-2H-pyrrol-1-ium + Hydrogen peroxide. Catalysed by (R)-6-hydroxynicotine oxidase (6-hdno, K19890).
5. 5-(6-Hydroxypyridin-3-yl)-1-methyl-3,4-dihydro-2H-pyrrol-1-ium => 6-Hydroxypseudooxynicotine. Reaction R13643: 5-(6-Hydroxypyridin-3-yl)-1-methyl-3,4-dihydro-2H-pyrrol-1-ium + H2O <=> 6-Hydroxypseudooxynicotine [EC 1.5.3.5, 1.5.3.6]. Enzyme: (S)-6-hydroxynicotine oxidase.
6. 6-Hydroxypseudooxynicotine => 2,6-Dihydroxypseudooxynicotine. Reaction R07514: 6-Hydroxypseudooxynicotine + Acceptor + H2O <=> 2,6-Dihydroxypseudooxynicotine + Reduced acceptor [EC 1.5.99.14]. Catalysed by 6-hydroxypseudooxynicotine dehydrogenase subunit alpha (kdhA, K19185); 6-hydroxypseudooxynicotine dehydrogenase subunit beta (kdhB, K19186); 6-hydroxypseudooxynicotine dehydrogenase subunit gamma (kdhL, K19187).
7. 2,6-Dihydroxypseudooxynicotine => 2,6-Dihydroxypyridine + 4-Methylaminobutyrate. Reaction R07515: 2,6-Dihydroxypseudooxynicotine + H2O <=> 2,6-Dihydroxypyridine + 4-Methylaminobutyrate [EC 3.7.1.19]. Catalysed by 2,6-dihydroxypseudooxynicotine hydrolase (dhponh, K19188).
8. 4-Methylaminobutyrate => Succinate semialdehyde. Reaction R10101: 4-Methylaminobutyrate + Oxygen + H2O <=> Succinate semialdehyde + Methylamine + Hydrogen peroxide [EC 1.5.3.21]. Catalysed by 4-methylaminobutanoate oxidase (methylamine-forming) (mao, K20155).

## Reaction sequence 2
1. (R,S)-Nicotine => N-Methylmyosmine. Reaction R11175: Nicotine + 2 Ferricytochrome c <=> N-Methylmyosmine + 2 Ferrocytochrome c + 2 H+ [EC 1.4.2.2, 1.5.3.-]. Catalysed by nicotine dehydrogenase (nox, nicA2, K20169).
2. N-Methylmyosmine => Pseudooxynicotine. Reaction R11176: N-Methylmyosmine + H2O <=> Pseudooxynicotine. Non-enzymatic.
3. Pseudooxynicotine => 4-Oxo-1-(3-pyridyl)-1-butanone. Reaction R10103: Pseudooxynicotine + H2O + 2 Ferricytochrome c <=> 4-Oxo-1-(3-pyridyl)-1-butanone + Methylamine + 2 Ferrocytochrome c + 2 H+ [EC 1.4.2.3]. Catalysed by pseudooxynicotine dehydrogenase (pao, K20158).
4. 4-Oxo-1-(3-pyridyl)-1-butanone => 3-Succinoylpyridine. Reaction R10105: 4-Oxo-1-(3-pyridyl)-1-butanone + NADP+ + H2O <=> 3-Succinoylpyridine + NADPH + H+ [EC 1.2.1.83]. Catalysed by 3-succinoylsemialdehyde-pyridine dehydrogenase (sap, K19700).
Alternative to steps 3-4: Pseudooxynicotine => 3-Succinoylpyridine. Reaction R11178: Pseudooxynicotine + H2O <=> 3-Succinoylpyridine + Methylamine. Catalysed by nicotine oxidoreductase (nicA1, K20170).
5. 3-Succinoylpyridine => 6-Hydroxy-3-succinoylpyridine. Reaction R11179: 3-Succinoylpyridine + H2O + Acceptor <=> 6-Hydroxy-3-succinoylpyridine + Reduced acceptor [EC 1.5.99.-]. Catalysed by 3-succinoylpyridine monooxygenase subunit A (spmA, K20171); 3-succinoylpyridine monooxygenase subunit C (spmC, K20172).
6. 6-Hydroxy-3-succinoylpyridine => 2,5-Dihydroxypyridine + Succinate semialdehyde. Reaction R09472: 6-Hydroxy-3-succinoylpyridine + 2 NADH + 2 H+ + Oxygen <=> 2,5-Dihydroxypyridine + Succinate semialdehyde + 2 NAD+ + H2O [EC 1.14.13.163]. Catalysed by 6-hydroxy-3-succinoylpyridine 3-monooxygenase (hspA, K15359); 6-hydroxy-3-succinoylpyridine 3-monooxygenase (hspB, K18276).

## Reaction sequence 3
1. Nicotinate => 6-Hydroxynicotinate. Reaction R09473: Nicotinate + H2O + 2 Ferricytochrome <=> 6-Hydroxynicotinate + 2 Ferrocytochrome + 2 H+ [EC 1.17.2.1]. Catalysed by nicotinate dehydrogenase subunit A (nicA, K18029); nicotinate dehydrogenase subunit B (nicB, K18030).
2. 6-Hydroxynicotinate => 2,5-Dihydroxypyridine. Reaction R08764: 6-Hydroxynicotinate + NADH + Oxygen + H+ <=> 2,5-Dihydroxypyridine + NAD+ + CO2 + H2O [EC 1.14.13.114]. Catalysed by 6-hydroxynicotinate 3-monooxygenase (nicC, K14974).
3. 2,5-Dihydroxypyridine => N-Formylmaleamic acid. Reaction R09125: 2,5-Dihydroxypyridine + Oxygen <=> N-Formylmaleamic acid [EC 1.13.11.9]. Catalysed by 2,5-dihydroxypyridine 5,6-dioxygenase (nicX, K18028).
4. N-Formylmaleamic acid => Maleamate. Reaction R09126: N-Formylmaleamic acid + H2O <=> Maleamate + Formate [EC 3.5.1.106]. Catalysed by N-formylmaleamate deformylase (nicD, K15357).
5. Maleamate => Maleic acid. Reaction R03540: Maleic acid + Ammonia <=> Maleamate + H2O [EC 3.5.1.107]. Catalysed by maleamate amidohydrolase (nicF, K13995).
6. Reaction R01087: Maleic acid <=> Fumarate [EC 5.2.1.1]. Catalysed by maleate isomerase (nicE, maiA, K01799).

## Reaction sequence 4
1. L-Aspartate => Iminoaspartate. Reaction R00481: L-Aspartate + Oxygen <=> Iminoaspartate + Hydrogen peroxide [EC 1.4.3.16]. Catalysed by L-aspartate oxidase (nadB, K00278). Genes: Arabidopsis AO; E. coli nadB. Alternatively: Reaction R07410: L-Aspartate + NAD+ <=> Iminoaspartate + NADH + H+ [EC 1.4.1.21, 1.4.1.29, 1.4.1.-]. Catalysed by aspartate dehydrogenase (nadX, ASPDH, K06989). Genes: human ASPDH. Alternatively: Reaction R07407: L-Aspartate + NADP+ <=> Iminoaspartate + NADPH + H+ [EC 1.4.1.21]. Catalysed by aspartate dehydrogenase (nadX, ASPDH, K06989). Genes: human ASPDH.
2. Iminoaspartate => Quinolinate. Reaction R04292: Quinolinate + 2 H2O + Orthophosphate <=> Iminoaspartate + Glycerone phosphate [EC 2.5.1.72]. Catalysed by quinolinate synthase (nadA, K03517). Genes: Arabidopsis QS; E. coli nadA.
3. Quinolinate => Nicotinate D-ribonucleotide. Reaction R03348: Nicotinate D-ribonucleotide + Diphosphate + CO2 <=> Quinolinate + 5-Phospho-alpha-D-ribose 1-diphosphate [EC 2.4.2.19]. Catalysed by nicotinate-nucleotide pyrophosphorylase (carboxylating) (nadC, QPRT, K00767). Genes: human QPRT; budding yeast BNA6; Arabidopsis QPT; E. coli nadC.
4. Nicotinate D-ribonucleotide <=> Deamino-NAD+. Reaction R03005: ATP + Nicotinate D-ribonucleotide <=> Diphosphate + Deamino-NAD+ [EC 2.7.7.1, 2.7.7.18]. Catalysed by nicotinamide-nucleotide adenylyltransferase (nadM, K00952); nicotinate-nucleotide adenylyltransferase (nadD, K00969); nicotinamide mononucleotide adenylyltransferase (NMNAT, K06210); HTH-type transcriptional regulator, transcriptional repressor of NAD biosynthesis genes (nadR, K06211); bifunctional NMN adenylyltransferase/nudix hydrolase (nadM, K13522); nicotinamide-nucleotide adenylyltransferase (POF1, K19785). Genes: human NMNAT2, NMNAT3, NMNAT1; budding yeast NMA2, NMA1, POF1; Arabidopsis NMNAT; E. coli nadD, nadR.
5. Deamino-NAD+ => NAD+. Reaction R00189: ATP + Deamino-NAD+ + Ammonia <=> AMP + Diphosphate + NAD+ [EC 6.3.1.5, 6.3.5.1]. Catalysed by NAD+ synthase (nadE, K01916). Genes: E. coli nadE. Alternatively: Reaction R00257: ATP + Deamino-NAD+ + L-Glutamine + H2O <=> AMP + Diphosphate + NAD+ + L-Glutamate [EC 6.3.5.1]. Catalysed by NAD+ synthase (glutamine-hydrolysing) (NADSYN1, QNS1, K01950). Genes: human NADSYN1; budding yeast QNS1; Arabidopsis AT1G55090.

## Further reactions
(R)-6-Hydroxynicotine => 5-(N-Methyl-4,5-dihydro-1H-pyrrol-2-yl)pyridin-2-ol. Reaction R11050: (R)-6-Hydroxynicotine + Oxygen <=> 5-(N-Methyl-4,5-dihydro-1H-pyrrol-2-yl)pyridin-2-ol + Hydrogen peroxide [EC 1.5.3.6]. Catalysed by (R)-6-hydroxynicotine oxidase (6-hdno, K19890).
5-(N-Methyl-4,5-dihydro-1H-pyrrol-2-yl)pyridin-2-ol => 6-Hydroxypseudooxynicotine. Reaction R11049: 5-(N-Methyl-4,5-dihydro-1H-pyrrol-2-yl)pyridin-2-ol + H2O <=> 6-Hydroxypseudooxynicotine [EC 1.5.3.5, 1.5.3.6]. Enzyme: (S)-6-hydroxynicotine oxidase.
6-Hydroxypseudooxynicotine => 6-Hydroxy-3-succinoylpyridine. Reaction R09471: 6-Hydroxypseudooxynicotine + 2 H2O <=> 6-Hydroxy-3-succinoylpyridine + Methylamine.
2,6-Dihydroxypseudooxynicotine => 2,6-Dihydroxy-N-methylmyosmine. Reaction R07947: 2,6-Dihydroxypseudooxynicotine <=> 2,6-Dihydroxy-N-methylmyosmine + H2O. Non-enzymatic.
2,6-Dihydroxypyridine => 2,3,6-Trihydroxypyridine. Reaction R04130: 2,6-Dihydroxypyridine + Oxygen + NADH + H+ <=> 2,3,6-Trihydroxypyridine + NAD+ + H2O [EC 1.14.13.10]. Catalysed by 2,6-dihydroxypyridine 3-monooxygenase (dhpH, K19189).
2,3,6-Trihydroxypyridine => Blue pigment. Reaction R07948: 2 2,3,6-Trihydroxypyridine + 2 Oxygen <=> Blue pigment + 2 Hydrogen peroxide. Non-enzymatic.
Blue pigment => 3,3'-Bipyridine-2,2',5,5',6,6'-hexol. Reaction R10131: 3,3'-Bipyridine-2,2',5,5',6,6'-hexol + NAD+ <=> Blue pigment + NADH + H+ [EC 1.1.1.328]. Catalysed by nicotine blue oxidoreductase (nboR, K19190).
Blue pigment => 3,3'-Bipyridine-2,2',5,5',6,6'-hexol. Reaction R10132: 3,3'-Bipyridine-2,2',5,5',6,6'-hexol + NADP+ <=> Blue pigment + NADPH + H+ [EC 1.1.1.328]. Catalysed by nicotine blue oxidoreductase (nboR, K19190).
2,3,6-Trihydroxypyridine => Maleamate. Reaction R07949: 2,3,6-Trihydroxypyridine + Oxygen + H+ <=> Maleamate + 2 H+ + CO2.
4-Methylaminobutyrate => 4-Aminobutanoate. Reaction R10102: 4-Methylaminobutyrate + Oxygen + H2O <=> 4-Aminobutanoate + Formaldehyde + Hydrogen peroxide [EC 1.5.3.19]. Catalysed by 4-methylaminobutanoate oxidase (formaldehyde-forming) (mabO, K19191).
Succinate semialdehyde => Succinate. Reaction R00713: Succinate semialdehyde + NAD+ + H2O <=> Succinate + NADH + H+ [EC 1.2.1.16, 1.2.1.24]. Catalysed by succinate-semialdehyde dehydrogenase / glutarate-semialdehyde dehydrogenase (gabD, K00135); succinate-semialdehyde dehydrogenase (sad, K08324). Genes: budding yeast UGA2; E. coli gabD, sad.
Succinate semialdehyde => Succinate. Reaction R00714: Succinate semialdehyde + NADP+ + H2O <=> Succinate + NADPH + H+ [EC 1.2.1.16, 1.2.1.79]. Catalysed by succinate-semialdehyde dehydrogenase / glutarate-semialdehyde dehydrogenase (gabD, K00135); succinate-semialdehyde dehydrogenase (sad, K08324). Genes: budding yeast UGA2; E. coli gabD, sad.
Nicotinate => 6-Hydroxynicotinate. Reaction R01720: Nicotinate + NADP+ + H2O <=> 6-Hydroxynicotinate + NADPH + H+ [EC 1.17.1.5]. Catalysed by nicotinate dehydrogenase FAD-subunit (ndhF, K20445); nicotinate dehydrogenase small FeS subunit (ndhS, K20446); nicotinate dehydrogenase large molybdopterin subunit (ndhL, K20447); nicotinate dehydrogenase medium molybdopterin subunit (ndhM, K20448).
6-Hydroxynicotinate => 6-Oxo-1,4,5,6-tetrahydronicotinate. Reaction R03164: 6-Hydroxynicotinate + Reduced ferredoxin <=> 6-Oxo-1,4,5,6-tetrahydronicotinate + Oxidized ferredoxin [EC 1.3.7.1]. Catalysed by 6-hydroxynicotinate reductase (hnr, K20449).
6-Oxo-1,4,5,6-tetrahydronicotinate => 2-Formylglutarate. Reaction R07984: 6-Oxo-1,4,5,6-tetrahydronicotinate + 2 H2O <=> 2-Formylglutarate + Ammonia [EC 3.5.2.18]. Catalysed by enamidase (ena, K15358).
2-Formylglutarate => (S)-2-(Hydroxymethyl)glutarate. Reaction R07985: 2-Formylglutarate + NADH + H+ <=> (S)-2-(Hydroxymethyl)glutarate + NAD+ [EC 1.1.1.291]. Catalysed by 2-hydroxymethylglutarate dehydrogenase (hgd, K19647).
(S)-2-(Hydroxymethyl)glutarate => 2-Methyleneglutarate. Reaction R07986: (S)-2-(Hydroxymethyl)glutarate <=> 2-Methyleneglutarate + H2O.
Reaction R03908: 2-Methyleneglutarate <=> Methylitaconate [EC 5.4.99.4]. Catalysed by 2-methyleneglutarate mutase (mgm, K20450).
Reaction R03070: Methylitaconate <=> 2,3-Dimethylmaleate [EC 5.3.3.6]. Catalysed by methylitaconate Delta-isomerase (mii, K20451).
2,3-Dimethylmaleate => (2R,3S)-2,3-Dimethylmalate. Reaction R03069: 2,3-Dimethylmaleate + H2O <=> (2R,3S)-2,3-Dimethylmalate [EC 4.2.1.85]. Catalysed by dimethylmaleate hydratase large subunit (dmdA, K20452); dimethylmaleate hydratase small subunit (dmdB, K20453).
Reaction R01355: (2R,3S)-2,3-Dimethylmalate <=> Propanoate + Pyruvate [EC 4.1.3.32]. Catalysed by 2,3-dimethylmalate lyase (dml, K20454).
6-Hydroxynicotinate => 2,6-Dihydroxynicotinate. Reaction R07221: 6-Hydroxynicotinate + H2O + Oxygen <=> 2,6-Dihydroxynicotinate + Hydrogen peroxide [EC 1.17.3.3]. Enzyme: 6-hydroxynicotinate dehydrogenase.
2,6-Dihydroxynicotinate => Maleamate. Reaction R07983: 2,6-Dihydroxynicotinate + H2O + Oxygen <=> Maleamate + CO2 + Formate.
Nicotinate => Nicotinurate. Reaction R01723: Nicotinate + Glycine + ATP <=> Nicotinurate + AMP + Diphosphate.
Nicotinate + 1-Methylpyrrolinium => Nicotine. Reaction R02861: Nicotine + CO2 + H+ <=> 1-Methylpyrrolinium + Nicotinate.
Nicotinate D-ribonucleotide <=> Nicotinate. Reaction R01724: Nicotinate D-ribonucleotide + Diphosphate + ADP + Orthophosphate <=> Nicotinate + 5-Phospho-alpha-D-ribose 1-diphosphate + ATP + H2O + H+ [EC 6.3.4.21]. Catalysed by nicotinate phosphoribosyltransferase (pncB, NAPRT1, K00763). Genes: human NAPRT; budding yeast NPT1; Arabidopsis NAPRT2, NAPRT1; E. coli pncB.
Nicotinate D-ribonucleotide => Nicotinate D-ribonucleoside. Reaction R03346: Nicotinate D-ribonucleotide + H2O <=> Nicotinate D-ribonucleoside + Orthophosphate [EC 3.1.3.5, 3.1.3.-]. Catalysed by 5'-nucleotidase (K01081); 5'-nucleotidase (nagD, K02566); 5'/3'-nucleotidase (surE, K03787); 2',3'-cyclic-nucleotide 2'-phosphodiesterase / 3'-nucleotidase / 5'-nucleotidase (yfkN, K08693); 5'-nucleotidase / UDP-sugar diphosphatase (ushA, K11751); IMP and pyridine-specific 5'-nucleotidase (ISN1, K18550); pyrimidine and pyridine-specific 5'-nucleotidase (SDT1, K18551); 5'-nucleotidase (NT5E, CD73, K19970). Genes: human NT5C1B-RDH14, NT5C3B, NT5C2, NT5DC4, NT5C, NT5E, NT5C3A, NT5M, NT5C1A, NT5C1B; budding yeast ISN1, SDT1; Arabidopsis AT1G72880, AT4G14930, AT3G62040; E. coli umpH, umpG, ushA.
Nicotinate D-ribonucleoside <=> Nicotinate. Reaction R02295: Nicotinate D-ribonucleoside + Orthophosphate <=> Nicotinate + alpha-D-Ribose 1-phosphate + H+ [EC 2.4.2.1]. Catalysed by purine-nucleoside phosphorylase (punA, PNP, K03783); purine-nucleoside phosphorylase (deoD, K03784). Genes: human PNP; budding yeast PNP1; E. coli xapA, deoD.
Nicotinate D-ribonucleoside => Nicotinate D-ribonucleotide. Reaction R03347: Nicotinate D-ribonucleotide + ADP <=> Nicotinate D-ribonucleoside + ATP [EC 2.7.1.173]. Catalysed by nicotinamide/nicotinate riboside kinase (NRK1_2, K10524). Genes: human NMRK2, NMRK1; budding yeast NRK1.
Nicotinate D-ribonucleoside => Nicotinate. Reaction R10046: Nicotinate D-ribonucleoside + H2O <=> Nicotinate + D-Ribose [EC 3.2.2.3]. Catalysed by uridine nucleosidase (URH1, K01240). Genes: budding yeast URH1; Arabidopsis URH2, URH1.
Deamino-NAD+ => Nicotinate D-ribonucleotide. Reaction R03004: Deamino-NAD+ + H2O <=> AMP + Nicotinate D-ribonucleotide [EC 3.6.1.22, 3.6.1.9]. Catalysed by ectonucleotide pyrophosphatase/phosphodiesterase family member 1/3 (ENPP1_3, CD203, K01513); NAD+ diphosphatase (NUDT12_13, nudC, K03426); nucleoside triphosphate diphosphatase (mazG, K04765); ADP-ribose/NAD+ diphosphatase (NUDT2_6_7_10, K26956). Genes: human ENPP1, ENPP3, NUDT13, NUDT12; budding yeast NPY1; Arabidopsis AT4G29680, NUDX19, NUDT6, NUDT7, NUDT10, NUDT2; E. coli nudC, mazG.
NAD+ => Nicotinamide. Reaction R00102: NAD+ + H2O <=> Nicotinamide + ADP-ribose [EC 3.2.2.5, 3.2.2.6, 3.5.1.-]. Catalysed by ADP-ribosyl cyclase 1 (CD38, K01242); ADP-ribosyl cyclase 2 (BST1, CD157, K18152); NAD+ glycohydrolase (nga, K18153); ADP-ribosyltransferase 2 / NAD+ glycohydrolase (ART2, RT6, K19980); NAD(+) hydrolase SARM1 (SARM1, SAMD2, K27536); NAD(P)(+) glycohydrolase toxin Tse6 (tse6, K28299). Genes: human BST1, CD38, SARM1.
Nicotinamide => Nicotinate. Reaction R01268: Nicotinamide + H2O <=> Nicotinate + Ammonia [EC 3.5.1.19]. Catalysed by nicotinamidase (PNC1, K01440); nicotinamidase/pyrazinamidase (pncA, K08281); nicotinamidase (NIC1, K28925); nicotinamidase (NIC2_3, K28926). Genes: budding yeast PNC1; Arabidopsis NIC1, NIC3, NIC2; E. coli pncA.
Nicotinamide => 1-Methylnicotinamide. Reaction R01269: S-Adenosyl-L-methionine + Nicotinamide + H+ <=> S-Adenosyl-L-homocysteine + 1-Methylnicotinamide [EC 2.1.1.1]. Catalysed by nicotinamide N-methyltransferase (NNMT, K00541). Genes: human NNMT.
1-Methylnicotinamide => N1-Methyl-4-pyridone-5-carboxamide. Reaction R04085: 1-Methylnicotinamide + Oxygen + H2O <=> N1-Methyl-4-pyridone-5-carboxamide + Hydrogen peroxide + H+ [EC 1.2.3.1]. Catalysed by aldehyde oxidase (AOX, K00157). Genes: human AOX1.
1-Methylnicotinamide => N1-Methyl-2-pyridone-5-carboxamide. Reaction R08408: 1-Methylnicotinamide + Oxygen + H2O <=> N1-Methyl-2-pyridone-5-carboxamide + Hydrogen peroxide + H+ [EC 1.2.3.1]. Catalysed by aldehyde oxidase (AOX, K00157). Genes: human AOX1.
NAD+ => Nicotinamide D-ribonucleotide. Reaction R00103: NAD+ + H2O <=> AMP + Nicotinamide D-ribonucleotide [EC 3.6.1.22, 3.6.1.9]. Catalysed by ectonucleotide pyrophosphatase/phosphodiesterase family member 1/3 (ENPP1_3, CD203, K01513); NAD+ diphosphatase (NUDT12_13, nudC, K03426); nucleoside triphosphate diphosphatase (mazG, K04765); ADP-ribose/NAD+ diphosphatase (NUDT2_6_7_10, K26956). Genes: human ENPP1, ENPP3, NUDT13, NUDT12; budding yeast NPY1; Arabidopsis AT4G29680, NUDX19, NUDT6, NUDT7, NUDT10, NUDT2; E. coli nudC, mazG.
Nicotinamide D-ribonucleotide <=> NAD+. Reaction R00137: ATP + Nicotinamide D-ribonucleotide <=> Diphosphate + NAD+ [EC 2.7.7.1, 2.7.7.18]. Catalysed by nicotinamide-nucleotide adenylyltransferase (nadM, K00952); nicotinate-nucleotide adenylyltransferase (nadD, K00969); nicotinamide mononucleotide adenylyltransferase (NMNAT, K06210); HTH-type transcriptional regulator, transcriptional repressor of NAD biosynthesis genes (nadR, K06211); bifunctional NMN adenylyltransferase/nudix hydrolase (nadM, K13522); nicotinamide-nucleotide adenylyltransferase (POF1, K19785). Genes: human NMNAT2, NMNAT3, NMNAT1; budding yeast NMA2, NMA1, POF1; Arabidopsis NMNAT; E. coli nadD, nadR.
NAD+ => NADP+. Reaction R00104: ATP + NAD+ <=> ADP + NADP+ [EC 2.7.1.23]. Catalysed by NAD+ kinase (ppnK, NADK, K00858). Genes: human NADK2, NADK; budding yeast UTR1; Arabidopsis NADK2, NADK3, NADK1; E. coli nadK.
NADP+ => NAD+. Reaction R00118: NADP+ + H2O <=> Orthophosphate + NAD+ [EC 3.1.3.108, 3.1.3.-]. Enzyme: nocturnin.
NAD+ <=> NADP+. Reaction R00112: NADPH + NAD+ <=> NADP+ + NADH [EC 1.6.1.1, 1.6.1.3]. Catalysed by NAD(P) transhydrogenase (sthA, udhA, K00322). Genes: E. coli sthA.
NADP+ => Nicotinamide. Reaction R00119: NADP+ + Nicotinate <=> Nicotinamide + Nicotinic acid adenine dinucleotide phosphate [EC 2.4.99.20]. Catalysed by ADP-ribosyl cyclase 1 (CD38, K01242); ADP-ribosyl cyclase 2 (BST1, CD157, K18152). Genes: human BST1, CD38.
NAD+ => Nicotinamide. Reaction R10633: NAD+ + Histone N6-acetyl-L-lysine + H2O <=> Nicotinamide + Histone-L-lysine + O-Acetyl-ADP-ribose + H+ [EC 2.3.1.286]. Catalysed by NAD-dependent protein deacetylase SIR2 (SIR2, K11121); NAD-dependent protein deacetylase sirtuin 1 (SIRT1, SIR2L1, K11411); NAD-dependent protein deacetylase sirtuin 2 (SIRT2, SIR2L2, K11412); NAD-dependent protein deacetylase sirtuin 3 (SIRT3, SIR2L3, K11413); NAD-dependent protein deacetylase/lipoamidase sirtuin 4 (SIRT4, SIR2L4, K11414); NAD-dependent protein deacetylase sirtuin 5 (SIRT5, SIR2L5, K11415); NAD-dependent protein deacetylase sirtuin 6 (SIRT6, SIR2L6, K11416); NAD-dependent protein deacetylase sirtuin 7 (SIRT7, SIR2L7, K11417); NAD-dependent protein deacetylase/lipoamidase (cobB, srtN, K12410). Genes: human SIRT1, SIRT2, SIRT3, SIRT4, SIRT5, SIRT6, SIRT7; budding yeast SIR2, HST4, HST1, HST3, HST2; Arabidopsis SRT2, SRT1; E. coli cobB.
NAD+ => Nicotinamide. Reaction R10634: NAD+ + Protein N6-acetyl-L-lysine + H2O <=> Nicotinamide + Protein lysine + O-Acetyl-ADP-ribose + H+ [EC 2.3.1.286]. Catalysed by NAD-dependent protein deacetylase SIR2 (SIR2, K11121); NAD-dependent protein deacetylase sirtuin 1 (SIRT1, SIR2L1, K11411); NAD-dependent protein deacetylase sirtuin 2 (SIRT2, SIR2L2, K11412); NAD-dependent protein deacetylase sirtuin 3 (SIRT3, SIR2L3, K11413); NAD-dependent protein deacetylase/lipoamidase sirtuin 4 (SIRT4, SIR2L4, K11414); NAD-dependent protein deacetylase sirtuin 5 (SIRT5, SIR2L5, K11415); NAD-dependent protein deacetylase sirtuin 6 (SIRT6, SIR2L6, K11416); NAD-dependent protein deacetylase sirtuin 7 (SIRT7, SIR2L7, K11417); NAD-dependent protein deacetylase/lipoamidase (cobB, srtN, K12410). Genes: human SIRT1, SIRT2, SIRT3, SIRT4, SIRT5, SIRT6, SIRT7; budding yeast SIR2, HST4, HST1, HST3, HST2; Arabidopsis SRT2, SRT1; E. coli cobB.
NAD+ <=> NADP+. Reaction R13176: NADPH + NAD+ + H+ <=> NADP+ + NADH + H+ [EC 7.1.1.1]. Catalysed by proton-translocating NAD(P)+ transhydrogenase (NNT, K00323); proton-translocating NAD(P)+ transhydrogenase subunit alpha (pntA, K00324); proton-translocating NAD(P)+ transhydrogenase subunit beta (pntB, K00325). Genes: human NNT; E. coli pntA, pntB.
Nicotinamide D-ribonucleotide => Nicotinamide. Reaction R01270: Nicotinamide D-ribonucleotide + H2O <=> Nicotinamide + D-Ribose 5-phosphate [EC 3.2.2.14]. Enzyme: NMN nucleosidase.
Nicotinamide D-ribonucleotide <=> Nicotinamide. Reaction R01271: Nicotinamide D-ribonucleotide + Diphosphate <=> Nicotinamide + 5-Phospho-alpha-D-ribose 1-diphosphate [EC 2.4.2.12]. Catalysed by nicotinamide phosphoribosyltransferase (NAMPT, K03462). Genes: human NAMPT.
Nicotinamide D-ribonucleotide => Nicotinate D-ribonucleotide. Reaction R02322: Nicotinamide D-ribonucleotide + H2O <=> Nicotinate D-ribonucleotide + Ammonia [EC 3.5.1.42]. Catalysed by nicotinamide-nucleotide amidase (pncC, K03742); nicotinamide-nucleotide amidase (pncC, K03743). Genes: E. coli pncC.
Nicotinamide D-ribonucleotide => Nicotinamide-beta-riboside. Reaction R02323: Nicotinamide D-ribonucleotide + H2O <=> Nicotinamide-beta-riboside + Orthophosphate [EC 3.1.3.5, 3.1.3.-]. Catalysed by 5'-nucleotidase (K01081); 5'-nucleotidase (nagD, K02566); 5'/3'-nucleotidase (surE, K03787); 2',3'-cyclic-nucleotide 2'-phosphodiesterase / 3'-nucleotidase / 5'-nucleotidase (yfkN, K08693); 5'-nucleotidase / UDP-sugar diphosphatase (ushA, K11751); IMP and pyridine-specific 5'-nucleotidase (ISN1, K18550); pyrimidine and pyridine-specific 5'-nucleotidase (SDT1, K18551); 5'-nucleotidase (NT5E, CD73, K19970). Genes: human NT5C1B-RDH14, NT5C3B, NT5C2, NT5DC4, NT5C, NT5E, NT5C3A, NT5M, NT5C1A, NT5C1B; budding yeast ISN1, SDT1; Arabidopsis AT1G72880, AT4G14930, AT3G62040; E. coli umpH, umpG, ushA.
Nicotinamide-beta-riboside => Nicotinamide. Reaction R01273: Nicotinamide-beta-riboside + H2O <=> Nicotinamide + D-Ribose [EC 3.2.2.3, 3.2.2.1]. Catalysed by uridine nucleosidase (URH1, K01240). Genes: budding yeast URH1; Arabidopsis URH2, URH1.
Nicotinamide-beta-riboside <=> Nicotinamide. Reaction R02294: Nicotinamide-beta-riboside + Orthophosphate <=> Nicotinamide + alpha-D-Ribose 1-phosphate [EC 2.4.2.1]. Catalysed by purine-nucleoside phosphorylase (punA, PNP, K03783); purine-nucleoside phosphorylase (deoD, K03784). Genes: human PNP; budding yeast PNP1; E. coli xapA, deoD.
Nicotinamide-beta-riboside => Nicotinamide D-ribonucleotide. Reaction R02324: ATP + Nicotinamide-beta-riboside <=> ADP + Nicotinamide D-ribonucleotide [EC 2.7.1.22]. Catalysed by HTH-type transcriptional regulator, transcriptional repressor of NAD biosynthesis genes (nadR, K06211); nicotinamide/nicotinate riboside kinase (NRK1_2, K10524). Genes: human NMRK2, NMRK1; budding yeast NRK1; E. coli nadR.

## Other orthologs on the map
K29297 (K29297)
K29298 (K29298)

## Other compounds on the map
Glycerone phosphate (C00111)
ADP-ribose (C00301)
ADP-ribose pyrophosphate (C23216)

This pathway is Nicotinate and nicotinamide metabolism.
KEGG reference pathway map00760
Class: Metabolism > Metabolism of cofactors and vitamins

## Modules
NAD biosynthesis, aspartate => quinolinate => NAD (M00115)
Nicotinate degradation, nicotinate => fumarate (M00622)
Nicotine degradation, pyridine pathway, nicotine => 2,6-dihydroxypyridine/succinate semialdehyde (M00810)
Nicotine degradation, pyrrolidine pathway, nicotine => succinate semialdehyde (M00811)
NAD biosynthesis, tryptophan => quinolinate => NAD (M00912)

## Network elements (human)
NAD biosynthesis (N01723)
NAD+ phosphorylation (N01724)

## Related pathways
Citrate cycle (TCA cycle) (map00020)
Alanine, aspartate and glutamate metabolism (map00250)
Tryptophan metabolism (map00380)
Pyruvate metabolism (map00620)
C5-Branched dibasic acid metabolism (map00660)
Tropane, piperidine and pyridine alkaloid biosynthesis (map00960)

## Cross-references
UMBBD: nic
GO: 0046497 0006769

## References
BEHRMAN EJ and STANIER RY. The bacterial oxidation of nicotinic acid. J Biol Chem 228:923-45 (1957)
Alhapel A et al. Molecular and functional analysis of nicotinate catabolism in Eubacterium barkeri. Proc Natl Acad Sci U S A 103:12341-6 (2006) doi:10.1073/pnas.0601635103
Baitsch D et al. Gene cluster on pAO1 of Arthrobacter nicotinovorans involved in degradation of the plant alkaloid nicotine: cloning, purification, and characterization of 2,6-dihydroxypyridine 3-hydroxylase. J Bacteriol 183:5262-7 (2001) doi:10.1128/JB.183.18.5262-5267.2001
Sachelaru P et al. An alpha/beta-fold C--C bond hydrolase is involved in a central step of nicotine catabolism by Arthrobacter nicotinovorans. J Bacteriol 187:8516-9 (2005) doi:10.1128/JB.187.24.8516-8519.2005
Gherna RL et al. The bacterial oxidation of nicotine. VI. The metabolism of 2,6-dihydroxypseudooxynicotine. J Biol Chem 240:3669-74 (1965) PMID:5835946
Galeazzi L et al. Identification of nicotinamide mononucleotide deamidase of the bacterial pyridine nucleotide cycle reveals a novel broadly conserved amidohydrolase family. J Biol Chem 286:40365-75 (2011) doi:10.1074/jbc.M111.275818
PubMed ids linked to this entry: 11514508, 13475371, 16321959, 16894175, 21953451, 5835946
